Biochemical pathways underpinning T2D pathophysiology
From omics to AI—mapping the pathogenic pathways in type 2 diabetes. Siobhán O'Sullivan, et al. FEBS Lett. 2025 Jul 17;599(22). PMC12643064, F2

Biochemical pathways underpinning T2D pathophysiology. The AkT insulin signaling pathway is initiated by insulin binding to insulin receptors and activation of insulin receptor substrates (IRSs). Downstream effects include the promotion of glucose uptake (GLUT4 transporters), as well as increased phosphorylation of key intermediates, increased glycolysis, and increased production of glycolytic enzymes and transcription factors. Excess glucose uptake is accompanied by AkT signaling and activation of MTORC 1, driving macrophage differentiation and polarization toward M1 and the pro‐inflammatory phenotype. Increased uptake of glucose by M1 macrophages drives glycolysis and ATP production for cytokine production and release of 4EBP1 (elF4E binding protein 1). 4EBP1binds to elF4E and prevents it from initiating translation. mTORC1 directly phosphorylates 4EBP1, releasing eLF4E (eukaryotic initiation factor 4E), allowing it to participate in the formation of the elF4F complex, which recruits ribosomes to mRNA, initiating translation. This increases the synthesis of proteins essential for cell growth and proliferation. SREBP (sterol regulatory element‐binding proteins) are transcription factors that regulate genes involved in cholesterol and lipid biosynthesis. mTORC1, through activation of SREBP, promotes its translocation to the nucleus, where it upregulates lipid biosynthesis gene expression. The transcription factor HIFα (hypoxia‐inducible factor) regulates nuclear genes involved in glycolysis and angiogenesis. mTORC1 stabilizes and activates HIFα under nutrient‐rich conditions, promoting a shift in metabolism from oxidative phosphorylation to glycolysis in low‐oxygen environments. The transcription factor STAT3 (signal transducer and activator of transcription 3) is activated by cytokines and growth factors, promoting cell survival, proliferation, inflammation, and gene expression related to glucose metabolism and cell survival. The transcription factor FOXO1 promotes gluconeogenesis in the liver. Insulin Akt signaling phosphorylates and inhibits FOXO1, supporting insulin sensitivity and promoting glucose uptake instead of production. Under nutrient excess, oxidative stress, and inflammation conditions, increased flux through HMP increases demand for protein synthesis and glycosylation, interfering with normal processing and folding of glycoproteins in the ER. Misfolded and unfolded proteins accumulate in the ER lumen, triggering the unfolded protein response (UPR), restoring ER homeostasis by reducing protein load and degrading misfolded proteins. ER stress generates ROS and dysregulated calcium release, which leaks into mitochondria, thereby disrupting mitochondrial function, causing oxidative stress, impairing ATP production, and promoting proton and electron leakage, ROS, oxidative stress, and eventual death by apoptosis. Cytochrome c release from mitochondria drives caspase‐mediated apoptosis. ER stress alters the activity of Bcl‐2 proteins in mitochondria and the ER, further promoting apoptosis and cell death. Pancreatic β‐cells become infiltrated with M1 macrophages, driving inflammation. β‐cell stress arises due to the increased demand for extra insulin to meet the hyperglycaemic load. LPS and endotoxins further drive the pro‐inflammatory phenotype by interacting with TLR receptors on the cell membrane. Created in BioRender

Text mining of the figure suggests these Homo sapiens genes: IFNG, IL13, IL6, IRS1, IRS2, STAT3, TLR2, TLR4, NLRP3, SIRT3, SIRT2
